CGA (Homo sapiens): relations recorded in Comparative Toxicogenomics Database
Pathway Commons computed the links between genes from records about chemicals. Many just mean that two genes share a chemical or a treatment in the cited papers.

CGA catalyses a step that follows the step catalysed by ACE [PMID 14738173, 21251947, 25016925]; ADCYAP1 [PMID 7733904, 18401014, 19228890, 19603415, 19926922, 20610540 and 5 more]; ADCYAP1R1 [PMID 18401014, 19228890, 19603415, 19926922, 20610540, 25016925 and 3 more]; ADIPOQ [PMID 18401014, 18931039, 19081562, 19228890, 19603415, 20610540 and 5 more]; ADRB1 [PMID 11562432, 12761341, 14502278, 14730417, 15060759, 17200720 and 3 more]; ADRB2 [PMID 10516654, 10952688, 11562432, 12920204, 14730417, 16036225 and 10 more]; ADRB3 [PMID 10952688, 14730417, 23071612]; AKR1C3 [PMID 16263811, 19010312, 19228890, 19603415, 19883722, 19921479 and 5 more]; AKR1C4 [PMID 18401014, 19228890, 19603415, 20610540, 21570127, 25016925 and 3 more]; ALPP [PMID 1495895, 19228890, 19603415, 19883722, 19921479, 21642635 and 3 more]; ANXA1 [PMID 21251947, 21777521, 25016925]; AR [PMID 19228890, 19603415, 19883722, 19921479, 21642635, 22107839 and 3 more]; AVP [PMID 20683494, 23071612]; AVPR2 [PMID 20683494, 23071612, 33638691]; BMP2 [PMID 18401014, 19228890, 19603415, 20610540, 20639315, 23313114 and 4 more]; CALCA [PMID 15297469, 17295025, 18463244, 23071612]; CAT [PMID 10899936, 21251947, 25016925]; CGB3 [PMID 2544411, 7589908, 7655650, 8263139, 11559018, 12207160 and 35 more]; CGB5 [PMID 2544411, 7589908, 7655650, 8263139, 11559018, 12207160 and 35 more]; CGB8 [PMID 2544411, 7589908, 7655650, 8263139, 11559018, 12207160 and 35 more]; CNR1 [PMID 10422789, 11730719, 17953657, 23071612, 27429655]; CNR2 [PMID 17558435, 23071612, 27429655]; CRH [PMID 17170093, 18401014, 19228890, 19603415, 20610540, 20702571 and 5 more]; CRHR1 [PMID 20702571, 23071612]; CX3CL1 [PMID 18292196, 18401014, 19228890, 19603415, 20610540, 25016925 and 3 more].
CGA catalyses a step that follows the step catalysed by CYP11A1 [PMID 11502818, 15819722, 18401014, 19228890, 19603415, 20610540 and 4 more]; CYP11B2 [PMID 12783697, 19228890, 19603415, 19883722, 19921479, 21642635 and 3 more]; CYP17A1 [PMID 2197970, 8075637, 8547185, 9536209, 10406467, 19228890 and 9 more]; CYP19A1 [PMID 16949385, 19228890, 19603415, 19883722, 19921479, 21642635 and 3 more]; DRD1 [PMID 23071612]; DRD2 [PMID 17958328, 23071612]; DUSP1 [PMID 21251947, 21911040, 25016925]; EGF [PMID 17805209, 21251947, 25016925]; ESR1 [PMID 19766106, 23071612]; ESR2 [PMID 19766106, 23071612]; F2 [PMID 18401014, 19228890, 19603415, 20610540, 22207716, 25016925 and 3 more]; F2R [PMID 18401014, 19228890, 19603415, 20610540, 22207716, 25016925 and 3 more]; F2RL3 [PMID 18401014, 19228890, 19603415, 20610540, 22207716, 25016925 and 3 more]; FGF20 [PMID 12360478, 21251947, 25016925]; FGF9 [PMID 18401014, 19228890, 19603415, 20610540, 22798350, 22872763 and 4 more]; FSHB [PMID 7655650, 8263139, 17099214, 17656051, 18325989, 18401014 and 29 more]; FSHR [PMID 23071612]; GCG [PMID 23071612, 25191754]; GHRH [PMID 22308467, 23071612]; GIP [PMID 23071612, 25191754]; GIPR [PMID 23071612, 25191754]; GLP1R [PMID 23071612, 25191754]; GNAL [PMID 15598656, 23071612]; GNAS [PMID 11895442, 15598656, 23071612]; GNRH1 [PMID 18401014, 19228890, 19261682, 19603415, 20610540, 25016925 and 3 more].
CGA catalyses a step that follows the step catalysed by GPBAR1 [PMID 17963371, 23071612]; GSTA1 [PMID 18401014, 19228890, 19603415, 20610540, 23650189, 25016925 and 3 more]; GSTA3 [PMID 18401014, 18426392, 19228890, 19603415, 20610540, 23650189 and 4 more]; GSTM2 [PMID 10905636, 21251947, 25016925]; GSTM3 [PMID 10905636, 21251947, 25016925]; HCAR2 [PMID 17124637, 20655299, 23071612]; HCAR3 [PMID 19237584, 23071612]; HIF1A [PMID 20042640, 21251947, 25016925]; HMOX1 [PMID 19428335, 21251947, 22155307, 25016925]; HPGD [PMID 19584167, 21251947, 25016925]; HRH1 [PMID 2419744, 23071612]; HRH2 [PMID 9187264, 9681472, 12065605, 23071612]; HSD17B3 [PMID 17071532, 17158782, 19228890, 19603415, 19883722, 19921479 and 4 more]; HSD3B1 [PMID 1944309, 2197970, 2243100, 2770297, 8075637, 8547185 and 16 more]; HTR1A [PMID 11356925, 20580787, 23071612]; HTR1B [PMID 11134654, 23071612]; HTR7 [PMID 10720076, 14578406, 19509219, 23071612]; IGF1 [PMID 17656051, 18401014, 19081562, 19228890, 19603415, 20610540 and 10 more]; IL10 [PMID 7582491, 12548226, 21251947, 25016925]; IL1A [PMID 8218930, 15167967, 21251947, 21513769, 25016925]; IL1B [PMID 1515551, 7582491, 8904084, 9266823, 11229466, 11854442 and 29 more]; IL4 [PMID 12230500, 23071612]; LEP [PMID 11342529, 18401014, 19228890, 19603415, 19849856, 20610540 and 5 more]; LEPR [PMID 18401014, 19228890, 19603415, 19849856, 20610540, 25016925 and 3 more]; LHB [PMID 2667955, 6430271, 7589908, 8263139, 11466222, 16740971 and 27 more].
CGA catalyses a step that follows the step catalysed by LHCGR [PMID 23071612]; MTNR1B [PMID 19228890, 19603415, 19883722, 19921479, 20207350, 21642635 and 3 more]; NAMPT [PMID 18401014, 19228890, 19603415, 20610540, 23315983, 25016925 and 3 more]; NOG [PMID 18401014, 19228890, 19603415, 20610540, 20639315, 25016925 and 3 more]; NOS2 [PMID 21147091, 21251947, 25016925]; NR5A1 [PMID 18401014, 19228890, 19603415, 20045459, 20610540, 25016925 and 3 more]; PAEP [PMID 15852231, 18401014, 19228890, 19603415, 20610540, 25016925 and 3 more]; PAPPA [PMID 18401014, 19228890, 19603415, 20130263, 20610540, 25016925 and 3 more]; PDE4B [PMID 23071612]; PDGFA [PMID 19201774, 21251947, 25016925]; PEBP1 [PMID 23071612, 26670611]; PLD1 [PMID 17640750, 21251947, 25016925]; PLD2 [PMID 17640750, 21251947, 25016925]; POMC [PMID 2197970, 2243100, 8075637, 8547185, 9536209, 18401014 and 9 more]; PRL [PMID 956353, 2943108, 8977754, 9334596, 12650681, 18401014 and 12 more]; PTGER2 [PMID 23071612]; PTGER4 [PMID 23071612]; PTGES [PMID 17369862, 19428335, 20042640, 21251947, 25016925]; PTGES2 [PMID 21251947, 25016925]; PTGS1 [PMID 10231640, 10718109, 14508638, 16894348, 17084486, 19751497 and 2 more]; PTGS2 [PMID 7575673, 8621535, 8662662, 9266823, 9705326, 10231640 and 55 more]; PTHLH [PMID 10600786, 23071612]; RAD50 [PMID 18401014, 19228890, 19603415, 20610540, 21520325, 25016925 and 3 more]; SIRT1 [PMID 20844277, 21251947, 23257246, 25016925]; SLC6A2 [PMID 17234900, 23071612].
CGA catalyses a step that follows the step catalysed by SLC6A3 [PMID 15764732, 17234900, 23071612]; SLC6A4 [PMID 17234900, 23071612]; SMAD2 [PMID 18401014, 19228890, 19603415, 20610540, 25016925, 29366778 and 2 more]; SMAD3 [PMID 18401014, 19228890, 19603415, 20610540, 25016925, 29366778 and 2 more]; SOD2 [PMID 14514642, 21251947, 25016925]; SST [PMID 22056254, 23071612]; SSTR2 [PMID 22056254, 23071612]; TAAR1 [PMID 23071612]; TGFB1 [PMID 18401014, 18511507, 19228890, 19603415, 20610540, 25016925 and 3 more]; TNF [PMID 1515551, 1993070, 9576062, 12743569, 15489888, 16492401 and 18 more]; TSHB [PMID 21072367, 21123444, 23071612]; TSHR [PMID 21123444, 23071612]; VEGFA [PMID 21251947, 21681689, 25016925]; VIP [PMID 7733904, 18401014, 19228890, 19603415, 19926922, 20610540 and 5 more]; VIPR2 [PMID 7733904, 23071612]; WNT5A [PMID 20685861, 23071612].
CGA catalyses a step that precedes the step catalysed by ABCC3 [PMID 19501113, 20378682, 22451503, 35066093]; ADH1B [PMID 22285649, 23220590]; AGT [PMID 20926582, 28235592]; AKR1C2 [PMID 11158055, 20926582]; AKR1C3 [PMID 19010312, 20036328, 20926582, 25463305]; AKR1C4 [PMID 11158055, 20926582]; AKR1D1 [PMID 18624455, 20926582]; ALDH1A1 [PMID 10998257, 18940187, 22285649, 23220590]; ALDH1B1 [PMID 7779080, 22285649]; ALDH2 [PMID 8512495, 8850269, 9273829, 10780266, 10826103, 11535626 and 10 more]; ALDH3A1 [PMID 18940187, 22285649]; ALDH9A1 [PMID 18940187, 22285649]; CGB3 [PMID 19541795, 20378682, 21642635, 21737371, 22451503, 23071612 and 4 more]; CGB5 [PMID 19541795, 20378682, 21642635, 21737371, 22451503, 23071612 and 4 more]; CGB8 [PMID 19541795, 20378682, 21642635, 21737371, 22451503, 23071612 and 4 more]; CXCL8 [PMID 15780010, 20926582]; CYP2E1 [PMID 10826103, 22285649]; CYP3A4 [PMID 12401345, 16595712, 17084830, 19135037, 20233841, 20863320 and 17 more]; CYP3A5 [PMID 21737371, 22451503, 26239802, 31102695, 34189909]; FLG [PMID 19501113, 20378682, 21737371, 22451503, 30245359]; FSHB [PMID 15781295, 15967414, 16837613, 17954979, 18401014, 18635743 and 13 more]; INHBA [PMID 20660033, 20926582]; LHB [PMID 15525572, 15967414, 16303614, 16522735, 17379658, 17579202 and 19 more]; PAEP [PMID 17649829, 19501113, 20378682, 22451503]; PRL [PMID 6643949, 21737371, 22451503].
CGA catalyses a step that precedes the step catalysed by SRD5A1 [PMID 1944596, 2197970, 2339109, 8075637, 8547185, 9208814 and 5 more]; TGFB1 [PMID 18635743, 20926582].
CGA changes the state of ABCG5 [PMID 17055487, 20926582]; ABCG8 [PMID 17055487, 20926582]; ACYP1 [PMID 19501113, 20378682, 22451503, 27156127]; ADORA1 [PMID 19501113, 19698761, 20378682, 22451503]; AGR2 [PMID 19501113, 20378682, 20531310, 22451503]; AGT [PMID 19501113, 19698761, 20378682, 22451503]; AHR [PMID 10478797, 15026081, 16489025, 16675542, 19501113, 20378682 and 7 more]; AICDA [PMID 19139166, 19501113, 20378682, 22451503]; AKT1 [PMID 19435893, 19501113, 20378682, 22451503]; ALDH3B1 [PMID 20699116, 22285649]; APP [PMID 12182891, 19501113, 20378682, 22451503]; AR [PMID 9705896, 12676605, 12970580, 14565775, 14628596, 14751673 and 22 more]; ARF6 [PMID 19501113, 20378682, 22451503, 27156127]; ARNT [PMID 16675542, 19501113, 20378682, 22071320, 22235307, 22451503 and 1 more]; ARRB2 [PMID 20378682, 21642635, 23071612, 25191754, 31132478, 33638691]; ATP4A [PMID 19501113, 20378682, 22451503, 27156127]; BECN1 [PMID 19501113, 20378682, 21034808, 22451503]; BID [PMID 12574206, 16413991, 19095654, 19501113, 20378682, 20926582 and 4 more]; BLOC1S1 [PMID 19501113, 20378682, 22451503, 29389661, 32088792]; BRCA1 [PMID 16417649, 16489025, 19501113, 20378682, 20631324, 22451503]; BRD8 [PMID 19501113, 20378682, 22451503, 29389661, 32088792]; BTRC [PMID 19501113, 20378682, 22451503, 26990689]; C2CD3 [PMID 19501113, 20378682, 22451503, 27156127]; CACNA1E [PMID 19501113, 20378682, 22451503, 23197648]; CACNB3 [PMID 19501113, 20378682, 22451503, 23197648].
CGA changes the state of CAD [PMID 16675542, 19501113, 20378682, 22451503]; CAPN1 [PMID 19501113, 20378682, 22451503, 24440569]; CARM1 [PMID 19501113, 20360387, 20378682, 21642635, 22451503, 23071612 and 2 more]; CASP3 [PMID 15615701, 19095654, 19347870, 19501113, 20378682, 20926582 and 8 more]; CASP9 [PMID 19501113, 20378682, 22451503, 33484789]; CATSPERE [PMID 19501113, 20378682, 22451503, 27156127]; CBX3 [PMID 19501113, 20378682, 22451503, 27156127]; CCDC158 [PMID 19501113, 20378682, 22451503, 27156127]; CCDC47 [PMID 19501113, 20378682, 22451503, 27156127]; CCL2 [PMID 10614622, 19501113, 20378682, 22451503]; CCN5 [PMID 19501113, 20378682, 22451503, 29389661]; CCND1 [PMID 9705214, 19501113, 19838210, 20378682, 22451503]; CCNE1 [PMID 19501113, 20378682, 22451503, 23624423]; CCNG2 [PMID 19501113, 20378682, 22451503, 22596188]; CD58 [PMID 19501113, 20378682, 22451503, 27156127]; CDC14A [PMID 19501113, 20378682, 22451503, 27156127]; CDK2 [PMID 9705214, 18850315, 19501113, 20378682, 20926582, 22451503]; CDK4 [PMID 9705214, 19501113, 20378682, 22451503]; CDKN1A [PMID 9705214, 18850315, 19501113, 20378682, 20696891, 20926582 and 2 more]; CDKN1B [PMID 18850315, 20926582]; CEBPB [PMID 17395694, 19501113, 20378682, 22451503]; CHD9 [PMID 19501113, 20378682, 22451503, 29389661]; CHRNA3 [PMID 11711029, 19501113, 20378682, 22451503]; CHRNA4 [PMID 11517245, 19501113, 20378682, 20926582, 22451503]; CHRNB2 [PMID 11517245, 19501113, 20378682, 20926582, 22451503].
CGA changes the state of CHRNB4 [PMID 11711029, 19501113, 20378682, 22451503]; CNOT1 [PMID 19501113, 20378682, 22451503, 29389661]; COG3 [PMID 19501113, 20378682, 22451503, 27156127]; COMT [PMID 19501113, 20378682, 22451503, 30684530]; CREBBP [PMID 16417649, 17872375, 19501113, 19620290, 19698761, 20378682 and 7 more]; CRH [PMID 20702571, 20926582]; CRHR1 [PMID 20702571, 20926582]; CSF2 [PMID 14619338, 22285649]; CTNNB1 [PMID 19501113, 20378682, 22451503, 26990689, 27156127]; CTSD [PMID 2278856, 7498097, 7909315, 8384872, 8385571, 17157789 and 5 more]; CXCL12 [PMID 19501113, 20378682, 20549624, 22451503]; CXCL8 [PMID 16517565, 19401270, 19501113, 20378682, 21737371, 22285649 and 2 more]; CYC1 [PMID 19501113, 20378682, 22451503, 27156127]; CYP17A1 [PMID 14522586, 20926582]; CYP1A1 [PMID 15026081, 15837795, 15964790, 16675542, 19501113, 20378682 and 3 more]; CYP1B1 [PMID 19501113, 19563207, 20378682, 22071320, 22451503, 24299737]; CYP2A6 [PMID 17646279, 19501113, 20378682, 22451503]; CYP2C9 [PMID 19501113, 20378682, 20926582, 21768169, 22451503]; CYP3A4 [PMID 9047321, 19501113, 20378682, 22451503]; DEK [PMID 19501113, 20378682, 22451503, 23071688]; DHRS9 [PMID 19501113, 20378682, 20404318, 22451503]; DHX30 [PMID 19501113, 20378682, 22451503, 29389661]; DISC1 [PMID 16293762, 20378682, 21642635, 23071612, 31132478, 33638691]; DNAJA3 [PMID 19501113, 20378682, 22451503, 27156127]; DNAJB11 [PMID 19501113, 20378682, 22451503, 27156127].
CGA changes the state of DNMT1 [PMID 19501113, 20378682, 20631324, 22451503, 32986415]; DNMT3B [PMID 19501113, 20378682, 22451503, 30684530]; DYSF [PMID 19501113, 20378682, 22451503, 27156127]; E2F1 [PMID 19501113, 20378682, 22451503, 28880708]; EDN1 [PMID 19501113, 20378682, 20926582, 21795739, 22451503]; EFHD2 [PMID 19501113, 20378682, 22451503, 27156127]; EFR3A [PMID 19501113, 20378682, 22451503, 27156127]; EGFR [PMID 19501113, 20378682, 22451503, 31468104]; EIF2S1 [PMID 19501113, 20378682, 22451503, 27156127]; ENAH [PMID 19501113, 20378682, 22451503, 27156127]; EP300 [PMID 16489025, 19501113, 20378682, 22451503, 23665804, 24771768 and 6 more]; ESR1 [PMID 8858116, 9048584, 9168004, 9391166, 9439733, 9460653 and 209 more]; ESR2 [PMID 8650195, 9492041, 10619402, 10964929, 11014220, 11258963 and 64 more]; ESRRG [PMID 19501113, 20378682, 22451503, 22935422]; EZH2 [PMID 19501113, 20378682, 22451503, 25088689]; FAS [PMID 19139166, 19501113, 20378682, 22451503]; FHL2 [PMID 15666801, 19501113, 20378682, 22451503]; FLNC [PMID 19501113, 20378682, 22451503, 27156127]; FLT1 [PMID 19501113, 19828145, 20378682, 22451503]; FOS [PMID 17157789, 19501113, 20378682, 22451503]; FOXM1 [PMID 19501113, 20208560, 20378682, 22451503]; FOXO1 [PMID 19501113, 20378682, 20926582, 21768169, 22451503]; FSHB [PMID 15535423, 16318399, 21737371, 22451503]; G6PC1 [PMID 19501113, 20378682, 20926582, 21768169, 22451503]; GH1 [PMID 15772906, 19501113, 20378682, 20926582, 22451503].
CGA changes the state of GIPC1 [PMID 19501113, 20378682, 22451503, 27156127]; GLP1R [PMID 20378682, 21642635, 23071612, 25191754, 31132478, 33638691]; GLUD1 [PMID 19501113, 20378682, 22451503, 27156127]; GNA12 [PMID 19501113, 20378682, 22451503, 27156127]; GNAQ [PMID 19501113, 20378682, 22451503, 23665804, 27156127, 29389661 and 1 more]; GNB3 [PMID 19501113, 20378682, 22451503, 27156127]; GNRH1 [PMID 10566683, 19501113, 20378682, 20926582, 22451503]; GPC4 [PMID 19501113, 20378682, 22451503, 27156127]; GPER1 [PMID 17088055, 19501113, 20378682, 21300668, 22451503, 25616260 and 2 more]; GPS2 [PMID 19501113, 19858209, 20378682, 22451503]; GREB1 [PMID 19501113, 20068169, 20378682, 20846786, 22451503, 23019147 and 4 more]; GRK2 [PMID 20378682, 21642635, 23071612, 25191754, 31132478, 33638691]; GSK3B [PMID 19501113, 20378682, 22451503, 26990689]; GSN [PMID 19501113, 20378682, 22451503, 29389661]; H1-3 [PMID 19501113, 20378682, 22451503, 27156127]; H19 [PMID 17962382, 19501113, 20378682, 22451503]; HDAC1 [PMID 16489025, 19501113, 20378682, 22451503, 30684530]; HELZ2 [PMID 19501113, 20378682, 22451503, 29389661, 32088792]; HNF4A [PMID 19501113, 20378682, 20926582, 21768169, 22451503]; HOXA10 [PMID 15236964, 15890768, 19501113, 20378682, 22451503]; HOXB9 [PMID 19501113, 20378682, 22451503, 27182052]; HOXC6 [PMID 19501113, 20378682, 22451503, 25725483]; HR [PMID 19501113, 20378682, 22451503, 29389661]; HRH2 [PMID 20378682, 21642635, 23071612, 31132478, 33638691]; HSD11B1 [PMID 19501113, 20378682, 21737371, 22451503, 25526675].
CGA changes the state of HSD17B10 [PMID 19501113, 20378682, 20926582, 22451503, 25526675, 27156127]; HSD17B2 [PMID 19501113, 20378682, 21972996, 22451503]; HSDL2 [PMID 19501113, 20378682, 22451503, 25526675]; HSF2 [PMID 17395694, 19501113, 20378682, 22451503]; HSPA7 [PMID 19501113, 20378682, 22451503, 27156127]; HSPB1 [PMID 11174852, 19501113, 19698761, 20378682, 22451503]; HSPB8 [PMID 19501113, 20378682, 22071320, 22451503, 31614463]; HSPH1 [PMID 19501113, 20378682, 22451503, 31614463]; HTR1A [PMID 19501113, 20378682, 21990073, 22451503]; IDH3A [PMID 19501113, 20378682, 22451503, 27156127]; IGF1 [PMID 15809018, 16368782, 17872375, 19501113, 19920132, 20378682 and 3 more]; IGF1R [PMID 16024245, 19501113, 19815064, 20378682, 22451503, 23094148]; IGF2 [PMID 16037384, 19501113, 20378682, 22451503]; IGFBP1 [PMID 19501113, 20085912, 20378682, 20926582, 22451503, 26604029]; IGFBP2 [PMID 15809018, 19501113, 20378682, 20926582, 22451503]; IGFBP3 [PMID 15809018, 16368782, 19501113, 20378682, 20926582, 21737371 and 1 more]; IL11 [PMID 19501113, 20074812, 20378682, 20926582, 22451503]; IL12A [PMID 19501113, 20130130, 20378682, 20926582, 22451503]; IL12B [PMID 19501113, 20130130, 20378682, 20926582, 22451503]; IL1B [PMID 16934544, 19501113, 20378682, 22451503]; IL1RN [PMID 16934544, 19501113, 20378682, 22451503]; IL6 [PMID 12538720, 15528032, 15983630, 16134523, 17000234, 17266178 and 10 more]; ILK [PMID 19501113, 20378682, 22451503, 29389661, 32088792]; INF2 [PMID 19501113, 20378682, 22451503, 27156127]; INHBA [PMID 17636213, 19501113, 20074812, 20378682, 20926582, 21642635 and 4 more].
CGA changes the state of IRS1 [PMID 19435893, 19501113, 20378682, 22451503]; ITGB3BP [PMID 19501113, 20378682, 22451503, 29389661]; JMJD1C [PMID 19501113, 20378682, 22451503, 29389661]; JPT2 [PMID 19501113, 20378682, 22451503, 27156127]; JUN [PMID 17088408, 17395694, 19501113, 20378682, 22451503]; JUND [PMID 19501113, 20378682, 22451503, 23019147]; KARS1 [PMID 19501113, 20378682, 22451503, 27156127]; KAT2B [PMID 19501113, 20378682, 22451503, 24771768]; KAT5 [PMID 19501113, 20378682, 22451503, 29389661, 32088792]; KHDRBS2 [PMID 19501113, 20378682, 22451503, 27156127]; KLK3 [PMID 15950459, 19501113, 20378682, 22451503]; KLRC1 [PMID 17962382, 19501113, 20378682, 22451503]; KLRC3 [PMID 17395694, 19501113, 20378682, 22451503]; KMT2B [PMID 19501113, 20378682, 22451503, 29389661]; KMT2C [PMID 19501113, 20378682, 22451503, 25088689, 25725483, 27182052]; KMT2D [PMID 19501113, 20378682, 22451503, 25088689, 32088792]; KRT19 [PMID 19501113, 20160136, 20378682, 22451503]; KRT28 [PMID 19501113, 20378682, 22451503, 27156127]; KRT33B [PMID 19501113, 20378682, 22451503, 27156127]; L1CAM-AS1 [PMID 19501113, 20378682, 22451503, 27156127]; LCN2 [PMID 19501113, 19698761, 20378682, 22451503]; LCOR [PMID 19501113, 20378682, 22451503, 23665804, 29389661, 32088792]; LEP [PMID 16048798, 20926582]; LHB [PMID 909588, 2685008, 3299987, 15535423, 15572414, 16318399 and 6 more]; LHCGR.
CGA changes the state of LHX4 [PMID 19501113, 20378682, 22451503, 31614463]; LLGL2 [PMID 17962382, 19501113, 20378682, 22451503]; LMNB2 [PMID 19501113, 20378682, 22451503, 27156127]; LRRFIP1 [PMID 19501113, 20378682, 22451503, 27156127]; MAGOH [PMID 19501113, 20378682, 22451503, 27156127]; MAP4K3 [PMID 19501113, 20378682, 22451503, 23019147]; MBD2 [PMID 19501113, 20378682, 20631324, 22451503, 30684530]; MED1 [PMID 15650019, 19501113, 20378682, 22451503, 29389661, 32088792]; MED25 [PMID 19501113, 20378682, 22451503, 27273787]; MEN1 [PMID 19501113, 20378682, 22451503, 29389661]; MGMT [PMID 19501113, 20378682, 22451503, 29389661]; MIR34B [PMID 19501113, 20378682, 22113133, 22451503]; MMP1 [PMID 17157789, 19501113, 20378682, 22451503]; MMP2 [PMID 19501113, 20378682, 22451503, 36142876]; MMP3 [PMID 16009159, 19501113, 20378682, 20926582, 22451503]; MMP7 [PMID 16009159, 19501113, 20378682, 20926582, 22451503]; MMP9 [PMID 19501113, 20378682, 20951759, 22451503]; MT-ATP6 [PMID 19501113, 20378682, 21034808, 22451503]; MTA1 [PMID 19501113, 20378682, 22451503, 29389661]; MVK; MYC [PMID 17157789, 19501113, 19698761, 20378682, 22451503, 23071688]; MYH10 [PMID 16901965, 19501113, 20378682, 22451503]; N4BP3 [PMID 19501113, 20378682, 22451503, 27156127]; NCOA1 [PMID 10964929, 15236964, 15650019, 16489025, 16819505, 17135255 and 15 more]; NCOA2 [PMID 10964929, 15084758, 17395694, 17872375, 19501113, 19838210 and 9 more].
CGA changes the state of NCOA3 [PMID 17157789, 17395694, 17872375, 17910454, 18997820, 19501113 and 12 more]; NCOA6 [PMID 19501113, 20378682, 22451503, 23665804, 29389661, 32088792]; NCOR1 [PMID 17157789, 17872375, 19501113, 19698761, 19858209, 20378682 and 5 more]; NCOR2 [PMID 19501113, 19698761, 20378682, 22451503]; NDUFS3 [PMID 19501113, 20378682, 22451503, 27156127]; NELFB [PMID 19501113, 20378682, 22451503, 23665804, 29389661, 32088792]; NEMF [PMID 19501113, 20378682, 22451503, 27156127]; NFKB1 [PMID 10614622, 10799556, 19501113, 20378682, 22285649, 22451503]; NFKB2 [PMID 10799556, 22285649]; NFKBIA [PMID 10799556, 22285649]; NFKBIB [PMID 19501113, 20378682, 22451503, 29389661, 32088792]; NKD1 [PMID 17962382, 19501113, 20378682, 22451503]; NMNAT1 [PMID 19501113, 20378682, 22451503, 24771768]; NOTCH1 [PMID 19501113, 19838210, 20378682, 22451503]; NR0B1 [PMID 19501113, 20378682, 22451503, 29389661, 32088792]; NR0B2 [PMID 19501113, 20378682, 22451503, 29389661, 32088792]; NR1I2 [PMID 14613717, 15650019, 16054614, 19501113, 20378682, 20926582 and 3 more]; NR1I3 [PMID 19501113, 20378682, 20926582, 21768169, 22451503]; NR3C1 [PMID 16507850, 17509631, 18060946, 19501113, 20378682, 20926582 and 2 more]; NR3C2 [PMID 17105867, 21737371, 22451503]; NRBF2 [PMID 19501113, 20378682, 22451503, 29389661]; NRIP1 [PMID 19501113, 20378682, 22071320, 22451503, 23383871, 23665804 and 2 more]; NSD1 [PMID 19501113, 20378682, 22451503, 29389661, 32088792]; NTPCR [PMID 19501113, 20378682, 22451503, 27156127]; ORM1 [PMID 8946472, 16901474, 20926582].
CGA changes the state of ORM2 [PMID 8946472, 20926582]; P2RX4 [PMID 19501113, 20378682, 22451503, 27156127]; PABPN1 [PMID 19501113, 20378682, 22451503, 27156127]; PAK6 [PMID 19501113, 20378682, 22451503, 29389661, 32088792]; PAPSS1 [PMID 19501113, 20378682, 22451503, 27156127]; PARP1 [PMID 19501113, 20378682, 21732360, 21990073, 22285649, 22451503 and 1 more]; PCK1 [PMID 19501113, 20378682, 20926582, 21768169, 22451503]; PDE4B [PMID 16293762, 20378682, 21642635, 23071612, 31132478, 33638691]; PDGFA [PMID 15866426, 19501113, 20378682, 22451503]; PDGFB [PMID 15866426, 19501113, 20378682, 22451503]; PDK3 [PMID 19501113, 20378682, 22451503, 27156127]; PELP1 [PMID 19501113, 20378682, 22451503, 23665804, 29389661, 32088792]; PGAM4 [PMID 19501113, 20378682, 22451503, 27156127]; PGR [PMID 1544902, 1944309, 2243100, 2770297, 4375319, 7414049 and 38 more]; PHB2 [PMID 18997820, 19501113, 20378682, 22451503]; PIAS1 [PMID 15666801, 19501113, 20378682, 22451503]; PLAT [PMID 3119194, 19501113, 20378682, 22451503]; PLEKHG3 [PMID 19501113, 20378682, 22451503, 27156127]; PNRC1 [PMID 19501113, 20378682, 22451503, 29389661, 32088792]; PNRC2 [PMID 19501113, 20378682, 22451503, 23665804]; POLR2A [PMID 19501113, 20378682, 22451503, 25725483, 27182052]; POU5F1 [PMID 19501113, 20378682, 22132214, 22451503, 27551335]; PPARA [PMID 19501113, 20378682, 22451503, 29134746]; PPARGC1A [PMID 19501113, 20378682, 22451503, 29389661, 32088792]; PPARGC1B [PMID 19501113, 20378682, 22451503, 29389661].
CGA changes the state of PPRC1 [PMID 19501113, 20378682, 22451503, 23665804, 29389661, 32088792]; PRAME [PMID 19501113, 20378682, 22451503, 23665804, 29389661, 32088792]; PRKCE [PMID 19501113, 20378682, 22451503, 31614463]; PRL [PMID 3141044, 9112368, 10652244, 12030773, 15811834, 15950373 and 21 more]; PROX1 [PMID 19501113, 20378682, 22451503, 29389661, 32088792]; PSME3 [PMID 19501113, 20378682, 22451503, 27156127]; PTGS2 [PMID 17872375, 19501113, 20378682, 22451503]; PTHLH [PMID 9790998, 19501113, 20378682, 22451503]; PTK2 [PMID 9860891, 11335189, 11583108, 11875334, 12387416, 12402979 and 64 more]; PUF60 [PMID 19501113, 20378682, 22451503, 27156127]; RABEP1 [PMID 19501113, 20378682, 22451503, 27156127]; RAP1B [PMID 20378682, 21642635, 21693435, 23071612, 31132478, 33638691]; RB1 [PMID 19501113, 20378682, 22451503, 28880708]; RBBP7 [PMID 19501113, 20378682, 22451503, 27156127]; RBL2 [PMID 19501113, 20378682, 22451503, 29389661]; RCOR1 [PMID 19501113, 20378682, 22451503, 24771768]; RELA [PMID 10614622, 10799556, 19501113, 20378682, 22285649, 22451503 and 1 more]; RFFL [PMID 19501113, 20378682, 22451503, 27156127]; RORA [PMID 19501113, 20378682, 21359227, 22451503]; SCAND1 [PMID 19501113, 20378682, 22451503, 32088792]; SEMG1 [PMID 19501113, 20378682, 22451503, 27156127]; SERPINB9 [PMID 14617632, 19501113, 20378682, 22451503]; SF1 [PMID 19501113, 20378682, 22451503, 27156127]; SHBG [PMID 15081833, 15556074, 19501113, 20378682, 20926582, 21737371 and 2 more]; SHC1 [PMID 16024245, 19501113, 20378682, 22451503, 23094148].
CGA changes the state of SIN3A [PMID 19501113, 19620290, 20378682, 22451503]; SIRT1 [PMID 19501113, 20378682, 22451503, 24771768]; SIRT2 [PMID 19501113, 20378682, 22451503, 24771768]; SLC25A1 [PMID 19501113, 20378682, 22451503, 27156127]; SLC30A9 [PMID 19501113, 20378682, 22451503, 23665804, 29389661]; SLC39A9 [PMID 21737371, 22451503, 31152826]; SMC4 [PMID 19501113, 20378682, 22451503, 27156127]; SMPDL3B [PMID 19501113, 20378682, 22451503, 27156127]; SMYD1 [PMID 19501113, 20378682, 22451503, 27156127]; SNRPF [PMID 19501113, 20378682, 22451503, 27156127]; SOCS3 [PMID 16055089, 19501113, 20378682, 22451503]; SORBS1 [PMID 19501113, 20378682, 22451503, 27156127]; SP1 [PMID 16675542, 17088408, 19501113, 20378682, 22451503, 23733894]; SPAG1 [PMID 19501113, 20378682, 22451503, 27156127]; SPATA13 [PMID 17962382, 19501113, 20378682, 22451503]; SPTB [PMID 19501113, 20378682, 22451503, 27156127]; SRA1 [PMID 19501113, 20378682, 22451503, 34499926]; SRC [PMID 19501113, 20378682, 22451503, 31468104]; SREBF1; SREBF2; SRPRB [PMID 19501113, 20378682, 22451503, 27156127]; STUB1 [PMID 16037132, 19501113, 20378682, 22451503]; SULT1E1 [PMID 19501113, 20378682, 22451503, 23959441]; TFF1 [PMID 8168101, 14617632, 16972788, 17157789, 17872378, 19501113 and 16 more]; TFF2 [PMID 19501113, 20378682, 20696891, 22451503].
CGA changes the state of TGFB1 [PMID 16403803, 19501113, 20378682, 20926582, 22451503]; TGFB1I1 [PMID 19501113, 20378682, 22451503, 29389661]; THEM6 [PMID 19501113, 20378682, 22451503, 27156127]; THRAP3 [PMID 19501113, 20378682, 22451503, 27156127]; TMEM121B [PMID 17962382, 19501113, 20378682, 20404318, 22451503]; TMEM205 [PMID 19501113, 20378682, 22451503, 27156127]; TNF [PMID 15866426, 19501113, 20378682, 21737371, 22451503, 27239218 and 1 more]; TOMM70 [PMID 19501113, 20378682, 22451503, 27156127]; TP53 [PMID 19501113, 20378682, 22113133, 22451503]; TRAF6 [PMID 19501113, 20378682, 21737371, 22451503, 29625166]; TRERF1 [PMID 19501113, 20378682, 22451503, 29389661]; TRIM2 [PMID 19501113, 20378682, 22451503, 27156127]; TRIM24 [PMID 19501113, 20378682, 22451503, 32088792]; TRIP4 [PMID 19501113, 20378682, 22451503, 32088792]; TRRAP [PMID 19501113, 20378682, 22451503, 23665804, 32088792]; TSC22D3 [PMID 19501113, 20378682, 22451503, 23183181]; TSFM [PMID 19501113, 20378682, 22451503, 27156127]; TSKU [PMID 19501113, 20378682, 22071320, 22451503]; TTF1 [PMID 19501113, 19698761, 20378682, 22451503]; TUBB2A [PMID 19501113, 20378682, 22451503, 27156127]; TXNRD1 [PMID 19501113, 20378682, 22451503, 23665804, 29389661, 32088792]; UBE2I [PMID 15666801, 19501113, 20378682, 22451503]; UBE3A [PMID 19501113, 20378682, 22451503, 23665804, 29389661]; VDR [PMID 17088408, 19501113, 20378682, 22451503]; VEGFA [PMID 16888808, 17289903, 18252963, 19501113, 19828145, 20378682 and 3 more].
CGA changes the state of VIM [PMID 19501113, 20378682, 22451503, 27156127]; WIPI1 [PMID 19501113, 20378682, 22451503, 29389661, 32088792]; WWC1 [PMID 19501113, 20378682, 22451503, 31614463]; XBP1 [PMID 19501113, 20068169, 20378682, 22451503, 25721606]; ZNHIT3 [PMID 19501113, 20378682, 22451503, 29389661, 32088792].
CGA controls consumption of ethanol [PMID 22285649].
CGA controls expression of ABCA1 [PMID 29366778]; ABCG1 [PMID 29366778]; ADAMTS1; AR; AREG; CXCR4; CYP11A1; EREG; HMGCR [PMID 29366778]; HSD3B2; LHCGR; MVK; MYLIP [PMID 29366778]; PGR; PTX3; RGS2; SREBF1 [PMID 29366778]; STAR.
CGA controls production of 17beta-estradiol [PMID 19501113, 20378682, 22451503]; 3',5'-cyclic AMP [PMID 20378682, 21642635, 23071612, 31132478, 33638691]; acetaldehyde [PMID 22285649]; progesterone [PMID 1944309, 2243100, 2770297, 12832414, 20926582]; testosterone [PMID 2197970, 8075637, 8547185, 9536209, 21737371, 22451503].
CGA has its expression controlled by NOG [PMID 27188386].
CGA has its state changed by FLG [PMID 24380925, 29089286].
CGA is affected by 17beta-estradiol [PMID 19580841]; 3',5'-cyclic AMP [PMID 37552060]; 8-Br-cAMP [PMID 8404651, 21467749, 22079614]; Arsenic Trioxide [PMID 20458559]; Butylbenzyl phthalate [PMID 25016925, 37552060]; DDE [PMID 27391359]; DDT [PMID 33638691]; Lactic Acid [PMID 30851411]; Monobutylphthalate [PMID 28381288, 29089286]; N-[2-(4-bromocinnamylamino)ethyl]isoquinoline-5-sulfonamide [PMID 26125464]; Nicotine [PMID 23825647]; Octicizer [PMID 35503735]; Resveratrol [PMID 19603415, 23557933]; Silver [PMID 28959546]; T-2 toxin [PMID 30951242]; U0126 [PMID 26125464]; aldehyde [PMID 25014914]; amphotericin B [PMID 28534445]; anandamide [PMID 30610963]; atrazine [PMID 18461179, 28859905]; benzo[a]pyrene [PMID 21737371, 24361490, 27901495]; bifenthrin [PMID 24938463]; bis(2-ethylhexyl) phthalate [PMID 25016925, 31163220, 37552060, 37812459]; bisphenol A [PMID 20647052, 25784278, 30248606, 34973380]; butanal [PMID 26079696].
CGA is affected by butyric acid [PMID 1693836, 1693837]; cadmium dichloride [PMID 18040592]; calcitriol [PMID 16002434]; colforsin daropate hydrochloride [PMID 16503475, 20378682, 33144174]; cyclosporin A [PMID 33631201]; decabromodiphenyl ether [PMID 31132478]; dibutyl phthalate [PMID 25016925, 37552060]; diethyl phthalate [PMID 37552060]; diisobutyl phthalate [PMID 37552060]; diisononyl phthalate [PMID 37552060]; dorsomorphin [PMID 27188386]; ethylparaben [PMID 37690743]; flame retardant [PMID 21642635]; fulvestrant [PMID 19580841, 24938463]; iron dichloride [PMID 35984750]; methoxychlor [PMID 27391359]; mono(2-ethylhexyl) phthalate [PMID 19501113, 28381288, 29089286]; monobenzyl phthalate [PMID 28381288, 29089286]; nickel sulfate [PMID 18651567]; octreotide [PMID 1518435]; pentanal [PMID 26079696]; perfluorobutanesulfonic acid [PMID 33144174]; perfluorooctane-1-sulfonic acid [PMID 32790152, 33144174]; perfluorooctanoic acid [PMID 32790152]; phenylmercury acetate [PMID 26272509, 27188386].
CGA is affected by polychlorobiphenyl [PMID 21334430]; propanal [PMID 26079696]; silicon dioxide [PMID 23806026]; sodium arsenite [PMID 29301061]; taurine [PMID 16579726]; tebuconazole [PMID 26852204]; thapsigargin [PMID 21694771, 29453283]; theophylline [PMID 1693836, 1693837]; trichostatin A [PMID 24935251]; valproic acid [PMID 23179753, 24383497, 26272509, 27188386]; zearalenone [PMID 19580841].
CGA is in a complex with CGB1; GNAS; GNB1; GNG2; LHCGR.